MNXR179164: Transketolase 1

Reaction: alpha-D-ribofuranose 5-phosphate (MNXM1363910) + D-xylulose 5-phosphate (MNXM186) = sn-glycero-3-phospho-1D-myo-inositol (MNXM1517) + D-sedoheptulose 7-phosphate (MNXM733314)
Not balanced or not checked.
Compounds:
- alpha-D-ribofuranose 5-phosphate (MNXM1363910; chebi:18189), C5H11O8P, charge 0, SMILES O=P(O)(O)OC[C@H]1O[C@H](O)[C@H](O)[C@@H]1O
- D-xylulose 5-phosphate (MNXM186; chebi:57737), C5H9O8P, charge -2, SMILES O=C(CO)[C@@H](O)[C@H](O)COP(=O)([O-])[O-]
- sn-glycero-3-phospho-1D-myo-inositol (MNXM1517; chebi:58444), C9H18O11P, charge -1, SMILES O=P([O-])(OC[C@H](O)CO)O[C@@H]1[C@H](O)[C@H](O)[C@@H](O)[C@H](O)[C@H]1O
- D-sedoheptulose 7-phosphate (MNXM733314; chebi:57483), C7H13O10P, charge -2, SMILES O=C(CO)[C@@H](O)[C@H](O)[C@H](O)[C@H](O)COP(=O)([O-])[O-]

The same reaction in each source database:
- ModelSEED rxn30200 (Transketolase 1; TKL1_1): Sedoheptulose7-phosphate + sn-glycero-3-Phospho-1-inositol = D-Xylulose5-phosphate + alpha-D-Ribose 5-phosphate
